# ARHGEF4 (Rho guanine nucleotide exchange factor 4)

Organism: Homo sapiens
Source: PhosphoSitePlus regulatory sites

Modified sites with a known effect (1):
- Y94 phosphorylation: VGSEEDLyDDLHSSS | function: activity, induced | note: important for EGF-induced activation of Rac1 and Cdc42 | PMID 18653540

Protein type: GEF; GEF, Rac/Rho; Motility/polarity/chemotaxis
UniProt: Q9NR80-3
